A biochemical reaction

## Equation
UDP-glucose + 1,2-Diacyl-sn-glycerol <=> UDP + 1,2-Diacyl-3-alpha-D-glucosyl-sn-glycerol

## Compounds
- UDP (C00015, C9H14N2O12P2)
- UDP-glucose (C00029, C15H24N2O17P2)
- 1,2-Diacyl-sn-glycerol (C00641, C5H6O5R2)
- 1,2-Diacyl-3-alpha-D-glucosyl-sn-glycerol (C06364, C11H16O10R2)

## Substrate-product pairs
- UDP / UDP-glucose (RC00005)
- 1,2-Diacyl-sn-glycerol / 1,2-Diacyl-3-alpha-D-glucosyl-sn-glycerol (RC00059)

## Pathways
- Glycerolipid metabolism (map00561)
- Metabolic pathways (map01100)

The reaction described above: UDP-alpha-D-glucose:1,2-diacyl-sn-glycerol 3-alpha-D-glucosyltransferase
KEGG reaction R10850

## Enzymes
- 1,2-diacylglycerol 3-alpha-glucosyltransferase (EC 2.4.1.337)

## Orthologs
- 1,2-diacylglycerol 3-alpha-glucosyltransferase (mgs, bgsB, K19002)
- 1,2-diacylglycerol 3-alpha-glucosyltransferase/glucuronosyltransferase (K27597)

## Comment
- Same as: R12902

## Cross-references
- RHEA: 47615
